MIR125B2 (Homo sapiens): relations recorded in Comparative Toxicogenomics Database

MIR125B2 is affected by 17beta-hydroxy-5alpha-androstan-3-one [PMID 25846647]; doxorubicin [PMID 26842497]; paracetamol [PMID 27397436, 28545106]; sodium arsenite [PMID 34032870].